Possible Homo sapiens genes, matched automatically to the figure's text: PTX3, FH, CR2, WWOX, FAS

Caption: Overview of the complement functions in the context of cancer. In a tumor context, the complement system may impact the immunity, angiogenesis and the phenotype of the tumor cells. Immunity: the same complement proteins may impact several immune cells positively or negatively depending of the model or cancer type. The pro-tumoral activity is mostly involved in the recruitment of immune cells and in the suppression of their anti-tumoral response. The anti-tumoral activity is linked to an improvement of the response to therapy and an increase in the immune cells infiltration. Angiogenesis: depending on the model, the complement proteins may promote or hamper tumor growth by favoring or inhibiting the neoangiogenesis. Tumor cells phenotype: by modulating the signaling pathways Erk1/2, AKT and PI3K the complement proteins stimulate tumor growth. In other models, the modulation of other signaling pathway (WWOX and FAS) by complement proteins favor the apoptosis of tumor cells. The figure is created with BioRender.com.
Paper: Complement System: Promoter or Suppressor of Cancer Progression?. Margot Revel, et al. Antibodies (Basel). 2020 Dec;9(4):57. PMC7709131, F3
Pathway figure: Complement functions in the context of cancer
